Angiotensin receptor and endothelin receptor antagonists
KEGG reference pathway map07229
Class: Pathway map

Compounds:
- Angiotensin II (C02135)
- CV 2961 (C15551)
- PD 123177 (C15552)
- PD 123319 (C15553)
